Egtazic Acid
Cavia, Comparative Toxicogenomics Database, MeSH D004533

Effects on cell and tissue processes:
- Egtazic Acid inhibits the reaction [[sodium arsenite results in increased reactive oxygen species metabolic process] which results in increased abundance of Calcium], in Brain, Neurons, Cells, Cultured (PMID 23376091)
